PD-1 signaling pathway
The Role of PD-1 in Acute and Chronic Infection. Jil M. Jubel, et al. Front Immunol. 2020;11:487. PMC7105608, Figure 2

(A) PD-1 signaling pathway. The binding of PD-L1 or PD-L2 to its receptor PD-1 results in the phosphorylation of PD-1's ITSM and ITIM tyrosine motifs, which are located on its cytoplasmic domain. Phosphorylation leads to the recruitment of protein tyrosine phosphatases, such as SHP2. SHP2 subsequently inhibits two important pathways: One, it competes with kinases to prevent the activation of PI3K by phosphorylation. This inhibits phosphorylation of PIP2 to PIP3, thereby inhibiting Akt activation. Deactivation of serine-threonine kinase Akt reduces T cell proliferation, increases apoptosis, and promotes T cell exhaustion. Effector functions such as cytokine production and cytolytic function are also reduced. Two, SHP2 inhibits the Ras-MEK-ERK pathway. Dephosphorylation of ZAP-70 and LCK antagonize the positive downstream effects of the MHC-TCR pathway, leading to deactivation of PLC-γ, Ras-GRP1 and MEK/ERK1. ERK1 normally activates transcription factors that induce T cell proliferation and differentiation. Thus, decreased ERK1 activation reduces proliferation and differentiation potential. (B) Blockade of PD-1. In the presence of a PD-1 blocking antibody, the engagement of PD-1 and its ligands is inhibited. Consequently, SHP2 is not activated and neither PI3K/Akt pathway nor Ras-MEK-ERK pathway are repressed. Activated AKT and ERK support T cell cytokine production, proliferation, and differentiation. Furthermore, PD-1 blockade reduces T cell exhaustion and the rate of apoptosis. ITSM, immunoreceptor tyrosine-based switch motif; ITIM: immunoreceptor tyrosine-based inhibition motif; SHP2, Src homology region 2 domain-containing phosphatase 2; PI3K, phosphoinositide 3-kinase; PIP2, phosphoinositide-3,4-bisphosphate; PIP3, phosphatidylinositol-3,4,5-trisphosphate; Ras, rat sarcoma; MEK, MAK-/ERK-kinase; ERK1, extracellular-signal regulated kinases 1; Zap-70, zeta-chain-associated protein kinase 70; LCK, lymphocyte-specific protein tyrosine kinase; PLC-γ, Phosphoinositide phospholipase C-γ.
